Pathway figure: Interaction between the Wnt signaling pathway and other pathways in the breast cancer TME
Paper: Role of the Wnt signaling pathway in the complex microenvironment of breast cancer and prospects for therapeutic potential (Review). Meng Xuan Sun, et al. Int J Oncol. 2025 May;66(5). PMC12068849, F4
Possible Homo sapiens genes, matched automatically to the figure's text: SMO, WNT4, WNT3A, WNT2B, WNT7B, KIF7, SUFU, LRP5, LRP6, SMAD2, SMAD3, SMAD4, SHH, WNT5A, SFRP1, FOXF1, FOXF2, CTNNB1, GSK3B, APC, FGF3, PDK1, FRS2, GRB2, GAB1, FGF18, MTOR, FGF20

Caption: Interaction between the Wnt signaling pathway and other pathways in the breast cancer TME. Wnt signaling interacts with TGF-β, PI3K/Akt, FGF and hedgehog signaling pathways within the TME. TME, tumor microenvironment; FGF, fibroblast growth factor; TGF, tumor growth factor; PI3K, phosphatidylinositol-3 kinase; Hh, hedgehog; PTCH, patched; SMO, smoothened; LRP, lipoprotein receptor-related protein; TβR, transforming growth factor-beta receptor; SARA, Smad anchor for receptor activation; Kif, kinesin family member; GLIA, GLI family zinc finger; SUFU, suppressor of fused; sFRP, secreted frizzled-related protein; Gli, GLI family zinc finger; Shh, sonic hedgehog; TCF/LEF, T-cell factor/Lymphoid enhancer factor; CAF, cancer-associated fibroblast; CSC, cancer stem cell; EC, endothelial cell; EMT, epithelial-mesenchymal transition; DVL, dishevelled; APC, adenomatous polyposis coli; CK, casein kinase; GSK, glycogen synthase kinase; NFAT, nuclear factor of activated T cell; IP3, inositol trisphosphate; PIP, phosphatidylinositol phosphate; PLC, phospholipase C; Lg, ligand; DAG, diacylglycerol; FRS, fibroblast growth factor receptor substrate; SHP, Src homology 2 domain-containing phosphatase; GRB, growth factor receptor-bound protein; GAB, GRB2-associated binder; SOS, son of sevenless; P85α, phosphoinositide-3-kinase regulatory subunit α; MR-3, 3,5,4'-trimethoxystilbene; RTK, receptor tyrosine kinase; GF, growth factor; PDK, phosphoinositide-dependent kinase; EMT, epithelial-mesenchymal transition; mTOR, mammalian target of rapamycin
